Possible Homo sapiens genes, matched automatically to the figure's text: APC, LATS1, ADAM10

Caption: Wnt, Hippo, and Notch signaling in an intestinal stem cell [inflammatory bowel disease (IBD) condition]. The disrupted intestinal epithelial barrier promotes a leaky gut in inflammatory conditions, such as IBD. In this state, differentiation-related pathways, such as Wnt, Hippo, and Notch, are dysregulated in intestinal stem cells. The Wnt signaling pathway plays a vital role in the intestinal epithelium and downregulation of β-catenin disrupts the differentiation of secretory cells in IBD. The Hippo pathway regulates cell proliferation, survival, apoptosis, and stemness. An improved amount of nuclear YAP/TAZ occurred in IBD and increased the proliferation of undifferentiated intestinal stem cells (ISCs) and a lack of secretory cells. In contrast, cytoplasmic YAP/TAZ overexpression is seen in inflamed tissue. Also, MST1/2 is downregulated and disorganized villus structures and increased undifferentiated cells and dysplastic epithelia. However, it is controversial that Hippo pathway is upregulated or downregulated in IBD. The Notch pathway regulates the differentiation and development of cells, tissues, and organs by interactions among nearby cells. Upregulation of the Notch pathway in IBD inhibits differentiation of secretory cell lineages and abnormality in the expression of NICD in ulcers reduces the quantity of goblet cells in patients with ulcerative colitis (UC). Red arrows show crosstalk between these three pathways and dotted lines display downregulated pathways and molecules. Abbreviations: low-density-lipoprotein-related protein (LRP), adenomatosis polyposis coli (APC), glycogen synthase kinase 3 beta (GSK3β), casein kinase 1α (CK1α), T-cell factor (TCF), lymphoid enhancer factor (LEF), FERM domain-containing protein 6 (FRMD6), mammalian Sterile 20-related 1 and 2 kinases (MST1 and MST2), Salvador 1 (SAV1), Large tumor suppressor 1 and 2 kinases (LATS1 and LATS2), Mps One Binder Kinase Activator-Like 1A (MOB1), Yes-associated protein 1 (YAP), PDZ-binding motif (TAZ), TEA domain family member (TEAD), Fat-related atypical cadherins 1-4 (FAT 1-4), A Disintegrin and metalloproteinase domain-containing protein 10 (ADAM 10), Notch intracellular domain (NICD), meprin A-5 protein (MAM) and CBF1, Suppressor of Hairless, Lag-1 (CSL). The figure has drawn by BioRender (www.Biorender.com).
Paper: Overview of Three Proliferation Pathways (Wnt, Notch, and Hippo) in Intestine and Immune System and Their Role in Inflammatory Bowel Diseases (IBDs). Seyed Mobin Khoramjoo, et al. Front Med (Lausanne). 2022;9:865131. PMC9170180, F1
Pathway figure: Three Proliferation Pathways (Wnt, Notch, and Hippo) in Intestine and Immune System and Their Role in Inflammatory Bowel Diseases (IBDs)
